Mechanisms involved in the delay of therapeutic response to classic antidepressants in MDD patients
New perspectives on the involvement of mTOR in depression as well as in the action of antidepressant drugs. Zuleide M. Ignácio, et al. Br J Clin Pharmacol. 2016 Nov;82(5):1280-1290. PMC5061805, F2

Mechanisms involved in the delay of therapeutic response to classic antidepressants in MDD patients. The classic antidepressants, which inhibit the re‐uptake of monoamines, increase the availability of serotonin, norepinephrine and dopamine in the synaptic cleft. The activation of serotonergic receptors (example above) triggers the internal cellular signalling that leads to CREB activity and BDNF transcription. The synthesis and release of BDNF from the transcription process activates TrkB receptors and downstream mTOR signalling pathway, which coincides with the therapeutic response. Activated mTOR triggers the translational machinery, increasing protein synthesis involved in synaptogenesis. Genetic polymorphisms of the serotonin transporter and BDNF are involved in resistance to classical antidepressant treatment in some people. These genetic traits may be at least one of the possible mechanisms related to refractory to classical treatments. MDD, major depressive disorder; 5‐HTTLPR, serotonin‐transporter‐linked polymorphic region; Val66met BDNF single‐nucleotide polymorphism; SSRI, selective serotonin re‐uptake inhibitors; SNRI, serotonin‐norepinephrine re‐uptake inhibitors; TCA, tricyclic antidepressants; BDNF, brain‐derived neurotrophic factor; TrkB, tropomyosin‐related kinase B receptor; mTOR, mammalian target of rapamycin; PI3K, phosphatidylinositol‐3‐kinase; ERK, extracellular signal‐regulated kinase; MEK, mitogen‐activated protein kinase; Akt, protein kinase B (PKB); S6K, ribosomal protein S6 kinase; eEF2K, eukaryotic elongation factor‐2 kinase; 4E‐BP, eukaryotic initiation factor 4E (eIF4E)‐binding proteins; cAMP, cyclic adenosine monophosphate; PKA, protein kinase A; CREB, cAMP response element‐binding protein

Possible Homo sapiens genes, matched automatically to the figure's text: BDNF, MTOR, EEF2K
